Kinetic measurements of one enzymatic reaction
Pseudomonas putida: (S)-mandelate dehydrogenase (EC 1.1.99.31), mdlB (P20932). Source: Role of glycine 81 in (S)-mandelate dehydrogenase from Pseudomonas putida in substrate specificity and oxidase activity (PMID 15311930).
  - forward direction; recombinant; pH 7.5, 20 °C; kcat 334 ± 6 s^-1, Km(4-Chloromandelate) 0.00027 ± 4e-05 M
  - forward direction

Reaction: Riboflavin-5-phosphate + 4-Chloromandelate <-> Reduced FMN + 4-Chloro-2-Oxobenzeneacetic acid (SABIO-RK)